4-phenylbutyric acid
Gallus gallus, Comparative Toxicogenomics Database, MeSH C075773

Interactions in context:
- 4-phenylbutyric acid inhibits the reaction [[Cadmium Chloride results in increased abundance of Cadmium] which results in increased expression of ATF6B mRNA] (PMID 37831247)
- 4-phenylbutyric acid inhibits the reaction [[Cadmium Chloride results in increased abundance of Cadmium] which results in increased expression of ATF6B protein] (PMID 37831247)
- 4-phenylbutyric acid inhibits the reaction [[Cadmium Chloride results in increased abundance of Cadmium] which results in decreased expression of CASP8 mRNA] (PMID 37831247)
- 4-phenylbutyric acid inhibits the reaction [[Cadmium Chloride results in increased abundance of Cadmium] which results in decreased expression of CASP8 protein] (PMID 37831247)
- 4-phenylbutyric acid inhibits the reaction [[Cadmium Chloride results in increased abundance of Cadmium] which results in increased expression of DDIT3 mRNA] (PMID 37831247)
- 4-phenylbutyric acid inhibits the reaction [[Cadmium Chloride results in increased abundance of Cadmium] which results in increased expression of DDIT3 protein] (PMID 37831247)
- 4-phenylbutyric acid inhibits the reaction [[Cadmium Chloride results in increased abundance of Cadmium] which results in increased expression of EIF2AK2 protein] (PMID 37831247)
- 4-phenylbutyric acid inhibits the reaction [[Cadmium Chloride results in increased abundance of Cadmium] which results in increased expression of EIF2AK3 mRNA] (PMID 37831247)
- 4-phenylbutyric acid inhibits the reaction [[Cadmium Chloride results in increased abundance of Cadmium] which results in increased expression of ERN1 mRNA] (PMID 37831247)
- 4-phenylbutyric acid inhibits the reaction [[Cadmium Chloride results in increased abundance of Cadmium] which results in increased expression of ERN1 protein] (PMID 37831247)
- 4-phenylbutyric acid inhibits the reaction [[Cadmium Chloride results in increased abundance of Cadmium] which results in increased expression of GPR78 mRNA] (PMID 37831247)
- 4-phenylbutyric acid inhibits the reaction [[Cadmium Chloride results in increased abundance of Cadmium] which results in increased expression of GRP78 protein] (PMID 37831247)
- 4-phenylbutyric acid inhibits the reaction [[Cadmium Chloride results in increased abundance of Cadmium] which results in increased expression of LITAF mRNA] (PMID 37831247)
- 4-phenylbutyric acid inhibits the reaction [[Cadmium Chloride results in increased abundance of Cadmium] which results in increased expression of LITAF protein] (PMID 37831247)
- 4-phenylbutyric acid inhibits the reaction [[Cadmium Chloride results in increased abundance of Cadmium] which results in increased expression of MAPK9 mRNA] (PMID 37831247)
- 4-phenylbutyric acid inhibits the reaction [[Cadmium Chloride results in increased abundance of Cadmium] which results in increased expression of MAPK9 protein] (PMID 37831247)
- 4-phenylbutyric acid inhibits the reaction [[Cadmium Chloride results in increased abundance of Cadmium] which results in increased expression of MLKL mRNA] (PMID 37831247)
- 4-phenylbutyric acid inhibits the reaction [[Cadmium Chloride results in increased abundance of Cadmium] which results in increased expression of MLKL protein] (PMID 37831247)
- 4-phenylbutyric acid inhibits the reaction [[Cadmium Chloride results in increased abundance of Cadmium] which results in increased expression of PARP1 mRNA] (PMID 37831247)
- 4-phenylbutyric acid inhibits the reaction [[Cadmium Chloride results in increased abundance of Cadmium] which results in increased expression of PARP1 protein] (PMID 37831247)
- 4-phenylbutyric acid inhibits the reaction [[Cadmium Chloride results in increased abundance of Cadmium] which results in increased expression of RIPK1 mRNA] (PMID 37831247)
- 4-phenylbutyric acid inhibits the reaction [[Cadmium Chloride results in increased abundance of Cadmium] which results in increased expression of RIPK1 protein] (PMID 37831247)
- 4-phenylbutyric acid inhibits the reaction [[Cadmium Chloride results in increased abundance of Cadmium] which results in increased expression of RIPK3 mRNA] (PMID 37831247)
- 4-phenylbutyric acid inhibits the reaction [[Cadmium Chloride results in increased abundance of Cadmium] which results in increased expression of RIPK3 protein] (PMID 37831247)
- 4-phenylbutyric acid inhibits the reaction [[Cadmium Chloride results in increased abundance of Cadmium] which results in increased expression of TNFRSF1A mRNA] (PMID 37831247)
- 4-phenylbutyric acid inhibits the reaction [[Cadmium Chloride results in increased abundance of Cadmium] which results in increased expression of TNFRSF1A protein] (PMID 37831247)
